Relations of Homo sapiens MAN2A2 in Comparative Toxicogenomics Database, through Pathway Commons
Gene-to-gene relations here were derived automatically, often by joining two papers through a shared chemical. They need not mean that one gene acts on the other.

MAN2A2 has its expression controlled by INS [PMID 28628672]; NOG [PMID 27188386].
MAN2A2 is affected by (-)-epigallocatechin 3-gallate [PMID 22079256]; 3-isobutyl-1-methyl-7H-xanthine [PMID 28628672]; CGP 52608 [PMID 28238834]; FR900359 [PMID 37730182]; acrylamide [PMID 32763439]; aflatoxin B1 [PMID 30157460]; benzo[e]pyrene [PMID 30157460]; bis(2-ethylhexyl) phthalate [PMID 31163220]; bisphenol A [PMID 28628672]; bisphenol F [PMID 28628672]; butanal [PMID 26079696]; cadmium atom [PMID 35301059]; cisplatin [PMID 27594783]; copper(II) sulfate [PMID 19549813]; dexamethasone [PMID 28628672]; dimethylarsinous acid [PMID 23487506]; dorsomorphin [PMID 27188386]; entinostat [PMID 26272509, 27188386]; indometacin [PMID 28628672]; lead(0) [PMID 28903495]; methapyrilene [PMID 30157460]; ozone [PMID 35430440]; potassium chromate [PMID 22079256]; raloxifene hydrochloride [PMID 14699072]; sunitinib [PMID 31533062].
MAN2A2 is affected by tert-butyl hydroperoxide [PMID 15336504]; testosterone [PMID 33359661]; valproic acid [PMID 17292431, 25192806, 25979313, 26272509, 27188386, 28001369 and 1 more]; vorinostat [PMID 27188386].
MAN2A2 is in a complex with RORA.